Compound: 2,3,6-Trichlorohydroquinone
KEGG compound C07099

Properties
  Formula: C6H3Cl3O2
  Exact mass: 211.9199
  Mol weight: 213.44

Reactions
  Tetrachlorohydroquinone + 2 Glutathione <=> 2,3,6-Trichlorohydroquinone + Glutathione disulfide + Hydrochloric acid (R05402, EC 1.21.4.5)
  2,3,6-Trichlorohydroquinone + 2 Glutathione <=> 2,6-Dichlorohydroquinone + Glutathione disulfide + Hydrochloric acid (R05403, EC 1.21.4.5)

Pathways
  Chlorocyclohexane and chlorobenzene degradation (map00361)
  Metabolic pathways (map01100)
  Microbial metabolism in diverse environments (map01120)

Cross-references
  CAS: 608-94-6
  PubChem: 9310
  ChEBI: 28263
  KNApSAcK: C00007486
  J-GLOBAL: J134.552D
